Candidate Homo sapiens genes, from OCR of the figure and alias matching: NAMPT, SARDH, GNMT, PNP, MTR, CBS, AHCY, CHDH, HK2, TMLHE, AASDH, GNPNAT1, NAGK, ALDH7A1, AASS, PGM3, OGT

Caption: Metabolic pathway alterations in PCT. (A) Description of cysteine and methionine metabolism. (B) NAD metabolism and its biological activities. NMN is synthesized from nicotinamide through the catalysis of nicotinamide phosphoribosyltransferase (NAMPT), which is the first step of NAD synthesis by the salvage pathway. NMN is converted into NAD by nicotinamide nucleotide adenylyltransferase (NMNATs) and NAD is subsequently used for NADP generation through mitochondrial NAD kinase (NADKs) catalysis. NADKs are pivotal to balance the NAD pool and NADP pool, which plays a key role in modulating NAD-dependent and NADP-dependent biological reactions. (C) The dysregulation of hexosamine biosynthesis and lysine degradation in prostate cancer. The red and blue fonts indicate significant increases and decreases, respectively, in PCT. ▴: Differential genes or metabolites in discovery and validation phases.
Paper: Integration of Metabolomics and Transcriptomics Reveals Major Metabolic Pathways and Potential Biomarker Involved in Prostate Cancer . Shancheng Ren, et al. Mol Cell Proteomics. 2016 Jan;15(1):154-163. PMC4762514, F4
Pathway figure: Metabolic pathway alterations in PCT
